multiple organisms: enzymatic reactions outside pathways, EC 7.4

Source: MetaCyc

Reactions:
- an oligopeptide [out] + H2O + ATP => an oligopeptide + phosphate + ADP + H+ (EC 7.4.2.6; 3.6.3.23-RXN)
   enzyme: oligopeptide ABC transporter [Escherichia coli], encoded by oppC (b1245) + oppD (b1246) + oppF (b1247) + oppB (b1244) + oppA (b1243)
   enzyme: putative oligopeptide ABC transporter [Escherichia coli], encoded by yejF (b2180) + yejB (b2178) + yejE (b2179) + yejA (b2177)
- ATP + L-leucine [out] + H2O => ADP + phosphate + L-leucine + H+ (EC 7.4.2.2; ABC-35-RXN)
   enzyme: L-leucine transport [Escherichia coli], encoded by livK (b3458) + livM (b3456) + livH (b3457) + livG (b3455) + livF (b3454)
   enzyme: transport of L-leucine [Escherichia coli], encoded by livM (b3456) + livH (b3457) + livG (b3455) + livF (b3454) + livJ (b3460)
